EC 3.10.1.2: cyclamate sulfohydrolase

Reaction catalysed:
- cyclohexylsulfamate + H2O = cyclohexylamine + sulfate
Other names: cyclamate sulfamatase; cyclamate sulfamidase
Comments:
- Also readily hydrolyzes aliphatic sulfamates with 3 to 8 carbons.
Class: Hydrolases (EC 3.-.-.-) > Acting on sulfur-nitrogen bonds (EC 3.10.-.-) > Acting on sulfur-nitrogen bonds (EC 3.10.1.-)
Rhea reactions: cyclohexylsulfamate + H2O = cyclohexylamine + sulfate (RHEA:18481)
